Regulon: LiuR regulon
Organism: Pseudomonas entomophila L48
Source: RegPrecise 3
Regulator type: Transcription factor
Regulation mode: repressor
Size: 7 genes in 3 operons
Method: comparative genomics reconstruction; positions are relative to the first gene's start codon
Biological process: Branched-chain amino acid degradation
Regulator family: MerR
Regulator locus tag: PSEEN2982
Regulog: LiuR - Pseudomonadaceae

Regulated operons:
- liuR-liuE. Site: CTTGACGTATACGTAAAC at -59 (score 5.9). Genes: liuR (PSEEN2982): Predicted transcriptional regulator LiuR of leucine degradation pathway, MerR family; liuE (PSEEN2983): Hydroxymethylglutaryl-CoA lyase (EC 4.1.3.4).
- liuA-liuB-liuC-liuD. Sites: ATTTACGTTTACGTAAAG at -223 (score 5.9); GTTTACGTAAAGGTTATG at -217 (score 5.1); GTTTACGTTAACGTCAAC at -173 (score 6.2). Genes: liuA (PSEEN3386): Isovaleryl-CoA dehydrogenase (EC 1.3.99.10); liuB (PSEEN3387): Methylcrotonyl-CoA carboxylase carboxyl transferase subunit (EC 6.4.1.4); liuC (PSEEN3388): Methylglutaconyl-CoA hydratase (EC 4.2.1.18); liuD (PSEEN3389): Methylcrotonyl-CoA carboxylase biotin-containing subunit (EC 6.4.1.4).
- aacS. Sites: GTTGACGTTAACGTAAAC at -131 (score 6.2); CTTTACGTAAACGTAAAT at -81 (score 5.9). Genes: aacS (PSEEN3384): Acetoacetyl-CoA synthetase (EC 6.2.1.16).
